Reaction: Cholesterol + 1,2-bis-(1-Pyrenebutanoyl)-sn-glycero-3-phosphocholine <-> 2-Acyl-sn-glycero-3-phosphocholine + Cholesteryl-1-pyrenebutyrate (SABIO-RK)

Homo sapiens: phosphatidylcholine---sterol O-acyltransferase (EC 2.3.1.43), LCAT (P04180). Source: Characterization of lecithin:cholesterol acyltransferase expressed in a human lung cell line (PMID 15249036).
  Cholesterol + 1,2-bis-(1-Pyrenebutanoyl)-sn-glycero-3-phosphocholine => Cholesteryl-1-pyrenebutyrate + 2-Acyl-sn-glycero-3-phosphocholine; recombinant; pH 7.4, 25 °C; Km(1,2-bis-(1-Pyrenebutanoyl)-sn-glycero-3-phosphocholine) 5.6e-07 M, Vmax/Km(1,2-bis-(1-Pyrenebutanoyl)-sn-glycero-3-phosphocholine) 8.1e+05 s^-1 g^-1, Vmax 0.4533 M s^-1 g^-1
  Cholesterol + 1,2-bis-(1-Pyrenebutanoyl)-sn-glycero-3-phosphocholine => 2-Acyl-sn-glycero-3-phosphocholine + Cholesteryl-1-pyrenebutyrate; recombinant; pH 7.4, 25 °C; Km(1,2-bis-(1-Pyrenebutanoyl)-sn-glycero-3-phosphocholine) 2.86e-06 M, Vmax 1.127 M s^-1 g^-1, Vmax/Km(1,2-bis-(1-Pyrenebutanoyl)-sn-glycero-3-phosphocholine) 3.933e+05 s^-1 g^-1
Homo sapiens: Phosphoric diester hydrolases (EC 3.1.4), LCAT (P04180). Source: Characterization of recombinant human plasma lecithin: cholesterol acyltransferase (LCAT): N-linked carbohydrate structures and catalytic properties (PMID 9555945).
  Cholesterol + 1,2-bis-(1-Pyrenebutanoyl)-sn-glycero-3-phosphocholine => Cholesteryl-1-pyrenebutyrate + 2-Acyl-sn-glycero-3-phosphocholine; tissue plasma; pH 7.4, 37 °C; Km(1,2-bis-(1-Pyrenebutanoyl)-sn-glycero-3-phosphocholine) 1.4e-07 ± 4e-08 M
  Cholesterol + 1,2-bis-(1-Pyrenebutanoyl)-sn-glycero-3-phosphocholine => Cholesteryl-1-pyrenebutyrate + 2-Acyl-sn-glycero-3-phosphocholine; tissue plasma; pH 7.4, 37 °C; Km(1,2-bis-(1-Pyrenebutanoyl)-sn-glycero-3-phosphocholine) 3.4e-07 ± 1.1e-07 M
  1,2-bis-(1-Pyrenebutanoyl)-sn-glycero-3-phosphocholine + Cholesterol => Cholesteryl-1-pyrenebutyrate + 2-Acyl-sn-glycero-3-phosphocholine; tissue plasma; recombinant; pH 7.4, 37 °C; Km(1,2-bis-(1-Pyrenebutanoyl)-sn-glycero-3-phosphocholine) 1.9e-07 ± 9e-08 M
  1,2-bis-(1-Pyrenebutanoyl)-sn-glycero-3-phosphocholine + Cholesterol => Cholesteryl-1-pyrenebutyrate + 2-Acyl-sn-glycero-3-phosphocholine; tissue plasma; recombinant; pH 7.4, 37 °C; Km(1,2-bis-(1-Pyrenebutanoyl)-sn-glycero-3-phosphocholine) 5.5e-07 ± 1.1e-07 M